Pathway figure: B-cell tolerance checkpoints and loss of self-tolerance in different forms of secondary ITP
Paper: The ITP syndrome: pathogenic and clinical diversity. Douglas B. Cines, et al. Blood. 2009 Jun 25;113(26):6511-6521. PMC2710913, F2

Caption: B-cell tolerance checkpoints and loss of self-tolerance in different forms of secondary ITP. Tolerance pathways are denoted by green dashed lines. Solid blue lines represent normal B-cell developmental stages. Where failures in central and peripheral B-cell tolerance might occur in secondary forms of ITP are shown by the solid pink lines. Central B-lymphocyte tolerance checkpoints operate during primary cell maturation in the bone marrow and include clonal deletion and receptor editing. Cross-linking of membrane-bound antibodies on immature B cells leads to apoptosis. Antigen receptor specificity is also revised by receptor editing, that is, the continuation or reinitiation of antibody gene rearrangement, usually at light chain loci, in lymphocytes that already have functional antibody. Receptor editing can change a self-reactive light chain (shown in pink) to a non–self-reactive light chain (shown in purple). Peripheral tolerance checkpoints monitor and alter the repertoire in lymphocytes that have exited from primary lymphoid organs. Even if central tolerance is perfect, there is a need to regulate peripheral tolerance because somatic mutation can randomly generate autoreactive specificities. Somatic mutations are shown as pink circles on the heavy and light chain V-regions. Heavy chain isotype switching (which usually accompanies somatic mutation during an immune response) is shown by the change in color of the heavy chain constant region from green to blue. Anergy and death of lymphocytes after an immune response also contribute to peripheral tolerance. Immune stimulation with a pathogen that mimics self-antigen (molecular mimicry) can also lead to a loss of peripheral tolerance and feed into the antiself ITP pathway. Peripheral AS cells in ITP can arise either primarily, through a defect in central or early tolerance checkpoints, or secondarily as a result of immune stimulation. Autoreactive peripheral B lymphocytes in ITP can include memory cells and plasma cells. Because of space constraints, only the activated cell arising from an immune response for the ITP pathway (not the plasmablast, memory cell or plasma cell) is shown. AS indicates antiself (autoreactive); NS, nonself-reactive; Ag, antigen. Professional illustration by Paulette Dennis.
